RCL1: innate immunity interactions
Curated in InnateDB. Organism: Homo sapiens.

- SUZ12 interacts with RCL1 (physical association). anti bait coimmunoprecipitation, epithelial cell, prostate gland, PMID 24457600; affinity chromatography technology, PMID 24457600